Signaling pathways involved in the actions of the 12 herbs against OvCa
Network Pharmacology-Based and Clinically Relevant Prediction of the Potential Targets of Chinese Herbs in Ovarian Cancer Patients. Jing Sun, et al. Biomed Res Int. 2020;2020:8965459. PMC7603558, F6

Signaling pathways involved in the actions of the 12 herbs against OvCa. The 12 CHM herbs may exert anti-OvCa activity through (1) the regulation of apoptosis-related protein expression, which promotes OvCa cell apoptosis and inhibits the development of OvCa, (2) the promotion or inhibition of protein expression on the p53 signaling pathway, and (3) the inhibition of the NF-κB signaling pathway by directly inhibiting NF-κB.

Candidate Homo sapiens genes, from OCR of the figure and alias matching: CD40, TLR4, FAS
